Organism: Homo sapiens
EC: 3.9.1.-, 3.4.22.-
Location: Nucleus; Cytoplasm
General function: Involved in catalytic activity
Specific function: Hydrolyzes adenosine 5'-monophosphoramidate substrates such as AMP-morpholidate, AMP-N-alanine methyl ester, AMP-alpha- acetyl lysine methyl ester and AMP-NH2
Domains: HIT (PF01230)

Associated metabolites
Adenosine monophosphate; Guanosine monophosphate (PMID 17139284, 17016423, 10592235)

Gene Ontology
Function: catalytic activity

References
PMID 14702039, PMID 15489334, PMID 19608861, PMID 12665801, PMID 9323207, PMID 8812426, PMID 7644499, PMID 8643579

Protein: Histidine triad nucleotide-binding protein 1 (gene HINT1, UniProt P49773, HMDBP01653, locus 5q31.2); also called Adenosine 5'-monophosphoramidase, PKCI-1, Protein kinase C inhibitor 1, Protein kinase C-interacting protein 1